Lipopolysaccharide biosynthesis in Cupriavidus pinatubonensis (strain JMP 134 / LMG 1197) (Cupriavidus necator (strain JMP 134))

Class: Bacterial outer membrane biogenesis

Member: 2-dehydro-3-deoxyphosphooctonate aldolase, gene kdsA (Reut_A1089), UniProt Q473G6, EC 2.5.1.55
  D-arabinose 5-phosphate + phosphoenolpyruvate + H2O = 3-deoxy-alpha-D-manno-2-octulosonate-8-phosphate + phosphate [RHEA:14053]
  Location: Cytoplasm
  Evidence for the pathway: by sequence model
Member: 3-deoxy-manno-octulosonate cytidylyltransferase, gene kdsB (Reut_A0591), UniProt Q475G0, EC 2.7.7.38
  3-deoxy-alpha-D-manno-oct-2-ulosonate + CTP = CMP-3-deoxy-beta-D-manno-octulosonate + diphosphate [RHEA:23448]
  Location: Cytoplasm
  Evidence for the pathway: by sequence model
